One subsystem of iJO1366, a genome-scale metabolic model of Escherichia coli str. K-12 substr. MG1655: 40 reactions and 41 genes.

reaction | equation | compartment | EC | gene rule | PMID
Acetylornithine deacetylase | N2-Acetyl-L-ornithine + H2O -> Acetate + Ornithine | cytosol | 3.5.1.16, 3.5.1.14 | argE | -
Ornithine Decarboxylase | H+ + Ornithine -> CO2 + Putrescine | cytosol | 4.1.1.17 | speC or speF | -
Putrescine Transaminase | 2-Oxoglutarate + Putrescine -> 4-Aminobutanal + L-Glutamate | cytosol | 2.6.1.29, 2.6.1.82 | patA | -
Aminobutyraldehyde dehydrogenase | 4-Aminobutanal + H2O + NAD+ -> 4-Aminobutanoate + 2 H+ + NADH | cytosol | 1.2.1.19, 1.2.1.3, 1.2.1.- | patD | -
4-aminobutyrate transaminase | 4-Aminobutanoate + 2-Oxoglutarate -> L-Glutamate + Succinic semialdehyde | cytosol | 2.6.1.19 | gabT or puuE | -
N-acetylglutamate synthase | Acetyl-CoA + L-Glutamate -> N-Acetyl-L-glutamate + CoA + H+ | cytosol | 2.3.1.1 | argA | -
Acetylglutamate kinase | N-Acetyl-L-glutamate + ATP -> N-Acetyl-L-glutamyl 5-phosphate + ADP | cytosol | 2.7.2.8 | argB | -
N-acetyl-g-glutamyl-phosphate reductase | N-Acetyl-L-glutamate 5-semialdehyde + NADP+ + Phosphate <-> N-Acetyl-L-glutamyl 5-phosphate + H+ + NADPH | cytosol | 1.2.1.38 | argC | -
Acetylornithine transaminase | N2-Acetyl-L-ornithine + 2-Oxoglutarate <-> N-Acetyl-L-glutamate 5-semialdehyde + L-Glutamate | cytosol | 2.6.1.11 | astC or argD | -
N-acetylornithine deacetylase | N-Acetyl-L-glutamate 5-semialdehyde + H2O -> Acetate + L-Glutamate 5-semialdehyde | cytosol | - | argE | -
L-glutamate 5-semialdehyde dehydratase (spontaneous) | L-Glutamate 5-semialdehyde -> 1-Pyrroline-5-carboxylate + H2O + H+ | cytosol | - | none (spontaneous) | -
1-pyrroline-5-carboxylate dehydrogenase | 1-Pyrroline-5-carboxylate + 2 H2O + NAD+ -> L-Glutamate + H+ + NADH | cytosol | 1.5.1.12, 1.2.1.88 | putA | -
Glutamate 5-kinase | ATP + L-Glutamate -> ADP + L-Glutamate 5-phosphate | cytosol | 2.7.2.11 | proB | -
Glutamate-5-semialdehyde dehydrogenase | L-Glutamate 5-phosphate + H+ + NADPH -> L-Glutamate 5-semialdehyde + NADP+ + Phosphate | cytosol | 1.2.1.41 | proA | -
Pyrroline-5-carboxylate reductase | 1-Pyrroline-5-carboxylate + 2 H+ + NADPH -> NADP+ + L-Proline | cytosol | 1.5.1.2 | proC | -
Proline dehydrogenase | FAD + L-Proline -> 1-Pyrroline-5-carboxylate + FADH2 + H+ | cytosol | 1.5.-.-, 1.5.99.8 | putA | -
Gamma-hydroxybutyrate dehydrogenase (NADH) | H+ + NADH + Succinic semialdehyde <-> Gamma-hydroxybutyrate + NAD+ | cytosol | 1.1.1.61 | yihU | -
Succinate-semialdehyde dehydrogenase (NAD) | H2O + NAD+ + Succinic semialdehyde -> 2 H+ + NADH + Succinate | cytosol | 1.2.1.16, 1.2.1.24 | sad | -
Succinate-semialdehyde dehydrogenase (NADP) | H2O + NADP+ + Succinic semialdehyde -> 2 H+ + NADPH + Succinate | cytosol | 1.2.1.79, 1.2.1.16 | gabD or sad | -
Spermidine synthase | S-Adenosylmethioninamine + Putrescine -> 5-Methylthioadenosine + H+ + Spermidine | cytosol | 2.5.1.16 | speE | -
Methylthioadenosine nucleosidase | 5-Methylthioadenosine + H2O -> 5-Methylthio-D-ribose + Adenine | cytosol | 3.2.2.9, 3.2.2.16 | mtn | -
Glutathionylspermidine synthetase | ATP + Reduced glutathione + Spermidine -> ADP + Glutathionylspermidine + H+ + Phosphate | cytosol | 6.3.1.8, 6.3.1.9 | gss | -
Glutathionylspermidine amidase | Glutathionylspermidine + H2O -> Reduced glutathione + Spermidine | cytosol | 3.5.1.-, 3.5.1.78 | gss | -
Spermidine acetyltransferase | Acetyl-CoA + Spermidine -> N1-Acetylspermidine + CoA + H+ | cytosol | 2.3.1.57 | speG | -
Spermidine acetyltransferase (N8) | Acetyl-CoA + Spermidine -> CoA + H+ + N8-Acetylspermidine | cytosol | 2.6.1.29, 2.3.1.57 | speG | -
Ornithine carbamoyltransferase | Carbamoyl phosphate + Ornithine <-> L-Citrulline + H+ + Phosphate | cytosol | 2.1.3.3 | argI or argF | -
Argininosuccinate synthase | L-Aspartate + ATP + L-Citrulline -> AMP + N(omega)-(L-Arginino)succinate + H+ + Diphosphate | cytosol | 6.3.4.5 | argG | -
Argininosuccinate lyase | N(omega)-(L-Arginino)succinate <-> L-Arginine + Fumarate | cytosol | 4.3.2.1 | argH | -
Arginine succinyltransferase | L-Arginine + Succinyl-CoA -> CoA + H+ + N2-Succinyl-L-arginine | cytosol | 2.3.1.109 | astA | -
Succinylarginine dihydrolase | 2 H2O + 2 H+ + N2-Succinyl-L-arginine -> CO2 + 2 Ammonium + N2-Succinyl-L-ornithine | cytosol | 3.5.3.23 | astB | -
Succinylornithine transaminase | 2-Oxoglutarate + N2-Succinyl-L-ornithine -> L-Glutamate + N2-Succinyl-L-glutamate 5-semialdehyde | cytosol | 2.6.1.81 | astC | -
Succinylglutamic semialdehyde dehydrogenase | H2O + NAD+ + N2-Succinyl-L-glutamate 5-semialdehyde -> 2 H+ + NADH + N2-Succinyl-L-glutamate | cytosol | 1.2.1.71 | astD | -
Succinylglutamate desuccinylase | H2O + N2-Succinyl-L-glutamate -> L-Glutamate + Succinate | cytosol | 3.5.1.96 | astE | -
Arginine decarboxylase | L-Arginine + H+ -> Agmatine + CO2 | cytosol | 4.1.1.19 | adiA | -
Agmatinase | Agmatine + H2O -> Putrescine + Urea | cytosol | 3.5.3.11 | speB | -
Adenosylmethionine decarboxylase | S-Adenosyl-L-methionine + H+ -> S-Adenosylmethioninamine + CO2 | cytosol | 4.1.1.50 | speD | -
Aminopropylcadaverine synthase | 1,5-Diaminopentane + S-Adenosylmethioninamine -> 5-Methylthioadenosine + H+ + N-3-aminopropyl-1,5-diaminopentane | cytosol | 2.5.1.16 | speE | -
Aminopeptidase (pro-gly) | H2O + L-Prolinylglycine -> Glycine + L-Proline | cytosol | - | pepA or pepD or pepB or pepN | -
Carbamoyl-phosphate synthase (glutamine-hydrolysing) | 2 ATP + L-Glutamine + H2O + Bicarbonate -> 2 ADP + Carbamoyl phosphate + L-Glutamate + 2 H+ + Phosphate | cytosol | 6.3.5.5 | carA and carB | -
Arginine decarboxylase | L-Arginine + H+ -> Agmatine + CO2 | periplasm | 4.1.1.19 | speA | -

Subsystem: Arginine and Proline Metabolism